Increase, Cytotoxicity (renal tubular cell) leads to Occurrence, Kidney toxicity
Key event relationship 1676, AOP-Wiki
Upstream event: Increase, Cytotoxicity (renal tubular cell)
Downstream event: Occurrence, Kidney toxicity

Part of:
- Inhibition of mitochondrial DNA polymerase gamma leading to kidney toxicity (AOP 256)
- Receptor mediated endocytosis and lysosomal overload leading to kidney toxicity (AOP 257)
- Renal protein alkylation leading to kidney toxicity (AOP 258)
- Inhibition of mitochondrial electron transport chain (ETC) complexes leading to kidney toxicity (AOP 437)

Description:
Excessive renal tubular cytotoxicity, both apoptotic and necrotic, leads to the eventual failure of the kidneys (Priante et al., 2019). This is because the mass cytotoxicity of renal tubular cells leads to the inability of the nephrons to properly filter nutrients and waste from the blood (Pirante et al., 2019). The kidneys can make compensational adjustments to the nephrons to continue adequate filtration up to the loss of 75% of the nephrons, beyond this amount of nephron loss, the kidneys lose function (Orr and Bridges, 2017).

Biological plausibility:
Renal tubular cells are very important functional units of the nephrons (Priante et al., 2019). The tubular cells are essential for the proper removal of waste material from the blood, as well as retaining essential nutrients, water, and salt levels for homeostatic blood content (Priante et al., 2019). The S3 segment of the proximal tubule in particular is highly susceptible to damage by environmental toxicants (Lentini et al., 2017). Apoptosis is the preferred method of cell death for renal tubule cells, as injured cells need to be removed without inducing an inflammatory response (Priante et al., 2019). By forming apoptotic bodies that can be recycled via phagocytes or epithelial cells, the kidney avoids the induction of an inflammatory response which causes the injury of surrounding, healthy cells. However, when apoptotic bodies are not phagocytosed quickly enough, their membranes can become damaged. This causes the apoptotic bodies to enter secondary necrosis, lysing and releasing their contents to the extracellular space. The immune cells will instigate an inflammatory response as a result, causing the injury to nearby tubular cells through the release of granule contents of by the immune cells (Priante et al., 2019). Remarkably, thanks to compensatory functional, molecular, and structural changes in the kidney, the remaining healthy nephrons are able to function adequately until more than 75% of them die (Orr and Bridges, 2017). After the loss of more than 75% of the nephrons however the remaining nephrons are no longer able to effectively remove environmental toxicants or waste from the filtrate, resulting in failed renal function (Orr and Bridges, 2017).

Empirical evidence:
Dose Concordance
...
Temporal concordance
...
Incidence concordance
One article showed that rats treated once with 5 mg/kg uranyl acetate showed significantly increased proximal tubular cytotoxicity and significant increase in serum creatinine 3 days after the treatment (Sano et al., 2000).
Other Evidence
“Chronic exposure: After ingestion or inhalation, cadmium is transported to the liver and to the kidney by metallothionein, which binds cadmium. Signs of cell apoptosis and cytokine pathway activation are common in this syndrome. A typical, chronic tubular-interstitial nephropathy is produced by the accumulation of this metal in the medulla and S1 segment of the proximal tubule.” (Lentini et al., 2017)
“Acute exposure: The ionized free form induces cellular toxicity reducing phosphate and glucose transport and inhibiting mitochondrial respiration, with membrane rupture of the proximal tubular cells of the nephron (17).
“Organic mercury gives skin manifestations and neurological disturbances such as hearing loss, paraesthesia and ataxia. Mercury-related kidney damage can due to tubular dysfunction with elevated urinary excretion of albumin, transferrin, retinol binding protein, and β-galactosidase and a nephrotic syndrome with membranous nephropathy pattern (21).” (Lentini et al., 2017)
Orr and Bridges (2017) found that exposure to heavy metals **** “Indeed, it has also been suggested that exposure to heavy metals can negatively alter the function of the remaining functional nephrons [11,12]. These adverse effects could conceivably lead to additional and/or more rapid cell death and glomerulosclerosis, which would further reduce the functional renal mass of the patient.” (Orr & Bridges, 2017)
“In the rat, an acute perfusion of Cd2+ caused hypercalciuria, hyperphosphaturia and hypokaliuria without modification of glomerular filtration rate (GFR) [1]. By contrast, a single, 20-fold lower dose of Pb2+, Hg2+ induced glomerular and tubular damage characterized by a reduced GFR, glycosuria, proteinuria and a rapid obstruction of the tubular system [13], illustrating that the pattern of nephrotoxicity differs between heavy metals. Therefore, Pb2+ and Hg2+ are more dangerous than Cd2+ because they induce an irreversible renal insufficiency even during acute intoxication.” (Barbier et al., 2005)

Uncertainties and inconsistencies:
There are no currently known inconsistencies or uncertainties for this relationship.

Known modulating factors:
There are several known modulating factors of the relationship between renal tubular cytotoxicity and kidney failure. One modulator of this relationship is age.

Response-response relationship:
There is a defined response-response relationship for renal tubule cytotoxicity leading to kidney failure. The loss of 75% of the nephrons to damage is the threshold for kidney failure (Orr and Bridges, 2017). This is due to the ability of the kidneys to make changes in the structure and function of the remaining nephrons at a molecular level to compensate for the lost nephrons (Orr and Bridges, 2017). The kidneys are able to retain adequate functioning until only 25% of the original nephrons remain, at which point the compensatory changes cannot maintain kidney functioning and kidney failure is final (Orr and Bridges, 2017).

Feedback loops:
There are no known feedforward/feedback loops that influence this relationship.

Taxonomic applicability:
The domain of applicability only includes vertebrates, as invertebrates and non-animals do not have kidneys (Mahasen, 2016).

References:
Lentini, P., Zanoli, L., Granata, A., Signorelli, S. S., Castellino, P., & Dell'aquila, R. (2017).
Kidney and heavy metals - the role of environmental exposure (review). Molecular Medicine Reports, 15(3413), 3419. doi:10.3892/mmr.2017.6389
Mahasen, L. M. A. (2016). Evolution of the kidney. Anatomy Physiol. Biochem. Int. J., 1(1),
555554. doi:10.19080/APBIJ.2016.01.555554
Orr, S. E., & Bridges, C. C. (2017). Chronic kidney disease and exposure to nephrotoxic
metals. International Journal of Molecular Sciences, 18 doi:10.3390/ijms18051039
Priante, G., Gianesello, L., Ceol, M., Del Prete, D., & Anglani, F. (2019). Cell death in the
kidney. International Journal of Molecular Sciences, 20(14), 3598. doi: 10.3390/ijms20143598. doi:10.3390/ijms20143598
Sano, K., Fujigaki, Y., Miyaji, T., Ikegaya, N., Ohishi, K., Yonemura, K., & Hishida, A. (2000).
Role of apoptosis in uranyl acetate-induced acute renal failure and acquired resistance to uranyl acetate. Kidney International, 57(4), 1560-1570. doi:10.1046/j.1523-1755.2000.00777.x